Intracellular Interactions Between Arboviruses and Wolbachia in Aedes aegypti
Intracellular Interactions Between Arboviruses and Wolbachia in Aedes aegypti . Jerica Isabel L. Reyes, et al. Front Cell Infect Microbiol. 2021;11:690087. PMC8261290, F3

Wolbachia interferes with Arboviral life cycle by interfering with host factors and strengthening host antiviral mechanisms. Wolbachia blocks DENV, ZIKV, and CHIKV by interfering with the same cellular mechanisms arboviruses control in Ae. aegypti. First, Wolbachia downregulates cytoskeletal structures that directly bind to arboval proteins for host cell infection. Next, Wolbachia competes for host’s lipid/cholesterol for its replication making this nutrient insufficient for the virus. Wolbachia can also deplete lipids namely sphingomyelins (SM), cardiolipins (CL), and acyl-carnitine that are essential for viruses. Wolbachia also strengthens the host’s immunity by activating Toll, IMD, and JAK/STAT via PGRP-LE. The endosymbiont further induces ROS release in the presence of an arbovirus by increasing oxidases in the cell. This inhibits viral replication and in turn, stimulates the Toll pathway. Wolbachia then counteracts the release of antioxidants to sustain its infection within the host. Lastly, Wolbachia upregulates receptor gene, AaNotch in Ae. aegypti. This receptor gene signals the Delta/Notch pathway. Consequently, the adhesion molecule Cadherin is increased strengthening the host’s reproductive ability and ensures maintenance of Wolbachia. Delta/Notch also promotes the regeneration of the midgut epithelia to prevent systemic viral infection.

Candidate Homo sapiens genes, from OCR of the figure and alias matching: NPC2, ACY1, MYD88
